Lead
Micropogonias undulatus, Comparative Toxicogenomics Database, MeSH D007854

Lead affects the activity of protein:
- MAOA, TRH (PMID 11460677)
